Upf1 (UPF1 RNA helicase and ATPase)
Mus musculus, PhosphoSitePlus regulatory sites

Protein type: C2H2-type zinc finger protein; EC 3.6.1.-; EC 3.6.4.-; Hydrolase; RNA-binding
UniProt: Q9EPU0

Modified sites with a known effect (3):
- T28 phosphorylation: AELLGADtQGSEFEF | function: molecular association, regulation; phosphorylation; enzymatic activity, induced | process: RNA splicing, induced; RNA stability, inhibited; translation, induced; signaling pathway regulation | protein binding: MCPIP1 (induced) | note: Regnase mRNA decay induced by phosphorylation of RENT1-T28, Regnase-1 deficiency upregulates target mRNAs at the pioneer round of translation. SMG1-Regnase-1 pathway | PMID 31329944
- S1084 phosphorylation: GLSQPELsQDSYLGD | function: molecular association, regulation | protein binding: STAU (induced) | note: increases Stau1-mediated decay of mRNA; regulates adipogenesis | PMID 22503102
- S1102 phosphorylation: SQIDVALsQDSTYQG | function: molecular association, regulation | protein binding: STAU (induced) | note: increases Stau1-mediated decay of mRNA; regulates adipogenesis | PMID 22503102
